Eicosapentaenoic Acid
Paracyclopina nana, Comparative Toxicogenomics Database, MeSH D015118

Effects on cell and tissue processes:
- [2,2',4,4'-tetrabromodiphenyl ether affects unsaturated fatty acid biosynthetic process] which results in increased abundance of Eicosapentaenoic Acid, in Body Regions (PMID 27825063)
